Relations of Homo sapiens SAMD8 in Comparative Toxicogenomics Database, through Pathway Commons

SAMD8 is affected by Arsenic Trioxide [PMID 20458559]; Zinc deficiency [PMID 18593933]; aflatoxin B1 [PMID 19770486, 21641981]; all-trans-retinoic acid [PMID 33167477]; benzo[a]pyrene [PMID 20064835, 27901495]; benzo[e]pyrene [PMID 30157460]; cadmium atom [PMID 35301059]; cobalt dichloride [PMID 19320972, 21139344, 24386269]; copper(II) sulfate [PMID 19549813]; cyclosporin A [PMID 25562108, 27989131]; dimethylarsinous acid [PMID 23487506]; doxorubicin [PMID 29803840]; ketoconazole [PMID 36621641]; lead(0) [PMID 28903495]; leflunomide [PMID 28988120]; methapyrilene [PMID 30157460]; methylmercury chloride [PMID 28001369]; nickel atom [PMID 23195993]; torcetrapib [PMID 23228038]; urethane [PMID 28818685]; valproic acid [PMID 23179753, 29154799].